9-phenanthrol
Xenopus laevis, Comparative Toxicogenomics Database, MeSH C091375

Interactions in context:
- 9-phenanthrol inhibits the reaction [[6-fluorotestosterone co-treated with Norgestrel] binds to and results in increased activity of AR.L protein] (PMID 33049310)
- 9-phenanthrol binds to and results in decreased activity of ESR2.L protein (PMID 33049310)
- 9-phenanthrol binds to and results in increased activity of THRA.L protein (PMID 33049310)
